Curated chemical-gene interactions, Comparative Toxicogenomics Database
Organism: Rodentia

Effects on cell and tissue processes:
- the compound results in increased positive regulation of intracellular estrogen receptor signaling pathway, in Uterus (PMID 30192161)

Compound: bisphenol B (MeSH C492482)
